Relations of Homo sapiens TRAF3 in PhosphoSitePlus, through Pathway Commons

TRAF3 has its phosphorylation controlled by CSNK1E [PMID 26928339, 27251275, 32779804]; DYRK1A [PMID 23186163, 23312004, 23749302, 24275569, 24719451, 25159151 and 3 more].